Curated chemical-gene interactions, Comparative Toxicogenomics Database
Organism: Cavia porcellus

The compound results in decreased activity of protein:
- ACHE (PMID 8262581)

Compound: Toxaphene (MeSH D014112)
